Reaction: 4,21-Dehydrogeissoschizine + H2O = strictosidine aglycone
Mass and charge balanced.
Compounds:
- 4,21-Dehydrogeissoschizine (MNXM1368749; seedM:cpd02308), C21H23N2O3, charge 1, SMILES C/C=C1/C=[N+]2CCC3=C(NC4=CC=CC=C43)[C@@H]2C[C@@H]1C(C=O)C(=O)OC
- H2O (WATER; mnx:WATER), H2O, charge 0, SMILES [H]O[H]
- strictosidine aglycone (MNXM3362; chebi:58012), C21H25N2O4, charge 1, SMILES C=C[C@H]1[C@H](O)OC=C(C(=O)OC)[C@H]1C[C@@H]1[NH2+]CCC2=C1NC1=C2C=CC=C1

The same reaction in each source database:
- ModelSEED: Strictosidine aglycone = H2O + 4,21-Dehydrogeissoschizine

Names: RXN-8223.c

Source identifiers: ModelSEED rxn24705
MetaNetX MNXR177129
